A KEGG ortholog group

Reactions catalysed
  5,5'-Dehydrodivanillate + Oxygen + NADPH + H+ <=> 2,2',3-Trihydroxy-3'-methoxy-5,5'-dicarboxybiphenyl + NADP+ + H2O + Formaldehyde (R09275)

Pathways
  Aminobenzoate degradation (map00627)
  Microbial metabolism in diverse environments (map01120)

This ortholog is 5,5'-dehydrodivanillate O-demethylase oxygenase subunit.
KEGG ortholog K15060
Symbol: ligXa
EC: 1.14.13.-

Cross-references
  COG: COG4638

References
  Sonoki T et al. Coexistence of two different O demethylation systems in lignin metabolism by Sphingomonas paucimobilis SYK-6: cloning and sequencing of the lignin biphenyl-specific O-demethylase (LigX) gene. Appl Environ Microbiol 66:2125-32 (2000) doi:10.1128/aem.66.5.2125-2132.2000
  Peng X et al. Characterization of the 5-carboxyvanillate decarboxylase gene and its role in lignin-related biphenyl catabolism in Sphingomonas paucimobilis SYK-6. Appl Environ Microbiol 68:4407-15 (2002) doi:10.1128/AEM.68.9.4407-4415.2002
